IL26
Organism: Homo sapiens

Complexes listed under this subunit:
Interleukin-26 complex: IL26 x2 [ComplexPortal; PMID 26168081, 34733265, 30809226, 37391412, 14755292]